Reaction: 3-methoxytyramine [side 1] = 3-methoxytyramine [side 2]
Mass and charge balanced. Transport between compartments.
Compounds:
- 3-methoxytyramine (MNXM3848; chebi:192089), C9H14NO2, charge 1, SMILES COC1=CC(CC[NH3+])=CC=C1O

The same reaction in each source database:
- BiGG: 3-Methoxytyramine [extracellular] = 3-Methoxytyramine [cytosol]
- BiGG: 3-Methoxytyramine [model boundary] = 3-Methoxytyramine [extracellular]
- VMH: 3-Methoxytyramine [cytosol] => 3-Methoxytyramine [extracellular]

Names: Transport of 3-Methoxytyramine, Diffusion; 3-Methoxytyramine exchange

Source identifiers: BiGG 3MOXTYRt, BiGG EX_3moxtyr_e, VMH 3MOXTYRt
MetaNetX MNXR142845
